3''-deamino-3''-hydroxykanamycin B (cpd24200) in ModelSEED biochemistry

formula C18H40N4O11, charge 4, mass 484.0; SMILES [NH3+]C[C@H]1O[C@H](O[C@H]2[C@H](O)[C@@H](O[C@H]3O[C@H](CO)[C@@H](O)[C@H](O)[C@H]3O)[C@H]([NH3+])C[C@@H]2[NH3+])[C@H]([NH3+])[C@@H](O)[C@@H]1O; InChIKey MOWMHIINUAQFMU-DNBVWFFRSA-R

Synonyms: (1S,2S,3R,4S,6R)-4,6-diazaniumyl-3-[(2,6-diazaniumyl-2,6-dideoxy-alpha-D-glucopyranosyl)oxy]-2-hydroxycyclohexyl alpha-D-glucopyranoside; nebramycin factor 3

MetaCyc CPD-14139; ChEBI 72944

Formed in:
- H2O [inside] + ATP [inside] + 3''-deamino-3''-hydroxykanamycin B [inside] => ADP [inside] + Phosphate [inside] + H+ [inside] + 3''-deamino-3''-hydroxykanamycin B [outside] (rxn18793, EC 3.6.3.44)
- UDP-glucose + Neamine <=> UDP + H+ + 3''-deamino-3''-hydroxykanamycin B (rxn23422, EC 2.4.1.-)